Host–microbiota co-metabolism of aromatic amino acids: tryptophan (Trp) and phenylalanine routes to neuroactive and redox-active metabolites
Behavioral Balance in Tryptophan Turmoil: Regional Metabolic Rewiring in Kynurenine Aminotransferase II Knockout Mice. Ágnes Szabó, et al. Cells. 2025 Nov;14(21). PMC12607557, F1

Host–microbiota co-metabolism of aromatic amino acids: tryptophan (Trp) and phenylalanine routes to neuroactive and redox-active metabolites. (a) Kynurenine pathway (green): tryptophan enters the kynurenine axis via TDO/IDOs to N-formyl-L-kynurenine → kynurenine, branching through KMO to 3-hydroxykynurenine and 3-hydroxyanthranilic acid (→ quinolinic acid) or through KATs to kynurenic acid. 2-amino-3-carboxymuconic-6-semialdehyde cyclizes/oxidizes toward quinolinic acid, which is converted by QPRT → nicotinic acid mononucleotide and onward to NAD+ (via NMNAT/NAD synthetase). This pathway balances neurotoxic (3-hydroxykynurenine, quinolinic acid) and neuroprotective (kynurenic acid) signals while supplying cellular NAD+. (b) Serotonin pathway (rose): tryptophan is hydroxylated by TPHs to 5-hydroxytryptophan and decarboxylated by aromatic L-amino acid decarboxylase (AADC) to serotonin. Serotonin is catabolized by MAOs/ALDH to 5-hydroxyindole-3-acetic acid, or acetylated/methylated by AANAT → N-acetylserotonin and HIOMT/ASMT → melatonin. This route links gut/brain serotonin tone with circadian signaling. (c) Indole-pyruvate pathway (blue; microbiota–host): bacterial TNA converts tryptophan to indole, which is oxidized to indoxyl and sulfated in the host to indoxyl sulfate. Parallel microbial transamination/reduction/oxidation steps yield indole-3-pyruvic acid → indole-3-lactic acid/indole-3-acetic acid, indole-3-acetaldehyde, 3-indoleacrylic acid, and indole-3-propionic acid. These ligands engage AhR, fortify epithelial barriers, and shape systemic immunity. Note: microbiome composition/function was not assessed here; indole readouts are interpreted as central metabolic signatures rather than direct measures of microbial activity. (d) Tyrosine (Tyr)–dopamine (DA) pathway (yellow): phenylalanine → tyrosine (PAH) → levodopa (TH) → dopamine (AADC) → noradrenaline (DBH) → adrenaline (PNMT), with COMT/MAOs/ALDH producing 3,4-dihydroxyphenylacetic acid, 3-methoxytyramine, homovanillic acid, vanyllilmandelic acid, and 3-methoxy-4-hydroxyphenylglycol. In parallel, microbial fermentation of phenylalanine/tyrosine generates p-Hydroxyphenylacetic acid and p-Cresol, further host-conjugated to p-Cresyl sulfate—an impactful uremic/toxic metabolite. The enzymes AADC, ArAT, MAOs, ALDH, and SULTs are involved not only in the Tyr–DA pathway but also participate in the 5-HT or indole–pyruvate metabolic pathways. Black arrows: the host routes; red arrows: the gut microbiota routes; white arrows: host and microbiota routes with the same enzyme. 3-HAA, 3-hydroxyanthranilic acid; 3-HAO, 3-hydroxyanthranilate oxidase; 3-HK, 3-hydroxykynurenine; 3-MT, 3-methoxytyramine; 3-OMD, 3-O-methyldopa; 5-HIAA, 5-hydroxyindole-3-acetic acid; 5-HIAL, 5-hydroxyindole-3-acetaldehyde; 5-HT, 5-hydroxytryptamine/serotonin; 5-HTP, 5-hydroxytryptophan; A, adrenaline; AA, anthranilic acid; AAD, amino acid decarboxylase; AADC, aromatic L-amino acid decarboxylase; AANAT, arylalkylamine N-acetyltransferase; acdA, acyl-CoA dehydrogenase; ACMS, 2-amino-3-carboxymuconic-6-semialdehyde; ACMSD, amino-β-carboxymuconate-semialdehyde-decarboxylase; AldA, indole-3-acetaldehyde dehydrogenase; ALDH, aldehyde dehydrogenase; AMS, 2-aminomuconic-6-semialdehyde; ArAT, aromatic amino acid aminotransferase; ASMT, acetylserotonin-O-methyltransferase; COMT, catechol-O-methyltransferase; CYP2D6, cytochrome P450 2D6; CYPs, cytochrome P450 monooxygenases; DA, dopamine; DBH, dopamine β-hydroxylase; DOPAC, 3,4-dihydroxyphenylacetic acid; DOPAL, 3,4-dihydroxyphenylacetaldehyde; fldBC, phenyllactate dehydratase; fldH, indole-3-pyruvate ferredoxin oxidoreductase; FMOs, flavin-containing monooxygenases; HPAD, 4-hydroxyphenylacetate decarboxylase; HVA, homovanillic acid; IA, 3-indoleacrylic acid; IAA, indole-3-acetic acid; IaaH, indole-3-acetamide hydrolase; IAAld, indole-3-acetaldehyde; IAM, indole-3-acetamide; ICA, indole-3-carboxylic acid; IDOs, indoleamine 2,3-dioxygenases (IDO1 and IDO2); ILA, indole-3-lactic acid; INS, indoxyl sulfate; IPA, indole-3-propionic acid; IPDC, indole-3-pyruvate decarboxylase; IPyA, indole-3-pyruvic acid; KAT III, kynurenine aminotransferase III; KATs, kynurenine aminotransferases (KAT I, II, III, and IV); KFA, kynurenine formamidase; KMO, kynurenine-3-monooxygenase; KYN, kynurenine; KYNA, kynurenic acid; KYNU, kynureninase; L-DOPA, dihydroxyphenylalanine/levodopa; MAOs, monoamine oxidases (MAO-A and MAO-B); MEL, melatonin; MHPG, 3-methoxy-4-hydroxyphenylglycol; MHPGS, 3-methoxy-4-hydroxyphenylglycol sulfate; NA, noradrenaline; NAD+, nicotinamide adenine dinucleotide; NAAD, nicotinic acid adenine dinucleotide; NAS, N-acetylserotonin; NFK, N-formyl-L-kynurenine; NMN, nicotinic acid mononucleotide; NMNAT, nicotinamide mononucleotide adenylyltransferase; p-Cre, p-Cresol; p-HPA, para-hydroxyphenylacetic acid; pCS, p-Cresyl sulfate; PA, picolinic acid; PAH, phenylalanine hydroxylase; Phe, phenylalanine; PNMT, phenylethanolamine N-methyltransferase; QA, quinolinic acid; QAA, quinaldic acid; QPRT, quinolinate phosphoribosyl transferase; SULTs, sulfotransferases; TDC, tyrosine decarboxylase; TDO, tryptophan-2,3-dioxygenase; TH, tyrosine hydroxylase; TMO, tryptophan-2-monooxygenase; TNA, tryptophanase; TPHs, tryptophan hydroxylases (TPH1 and TPH2); TrD, tryptophan decarboxylase; Trp, tryptophan; Tyr, tyrosine; TYRA, tyramine; VMA, vanyllilmandelic acid; XA, xanthurenic acid; ?, unknown

Candidate Homo sapiens genes, from OCR of the figure and alias matching: KYNU, KMO, QPRT, ACMSD, AANAT, ASMT, INS, AIDA, COMT, PAH, TH, CYP2D6, PNMT
Candidate Mus musculus genes, from OCR of the figure and alias matching: Kynu, Kmo, Qprt, Acmsd, Aanat, Asmt, Aida, Comt, Pah, Th, da, Pnmt
